Organism: Saccharomyces cerevisiae (strain ATCC 204508 / S288c) (Baker's yeast)

Sub-pathway: dehydro-D-arabinono-1,4-lactone from D-arabinose
Step 2 of 2: D-arabinono-1,4-lactone oxidase, gene ALO1 (YML086C), UniProt P54783, EC 1.1.3.37
  D-arabinono-1,4-lactone + O2 = dehydro-D-arabinono-1,4-lactone + H2O2 + H(+) [RHEA:23756] PMID:10094636
  Cofactors: FAD
  Location: Mitochondrion membrane
  Function: Can oxidize L-gulono-1,4-lactone as well as D-arabinono-1,4-lactone and L-galactono-1,4-lactone.
  Evidence for the pathway: curator inference (PMID:10094636)

Pathway: D-erythroascorbate biosynthesis (cofactor biosynthesis) in Saccharomyces cerevisiae (strain ATCC 204508 / S288c) (Baker's yeast).
